PTPN22
Organism: Homo sapiens
Modification: dephosphorylation
Protein name: Tyrosine-protein phosphatase non-receptor type 22

Substrates and sites (the sources may list a subunit or partner of the modifying enzyme):
CBL: Ser798 [SIGNOR; PMID 10068674]
LCK: Tyr394 [DEPOD, SIGNOR; PMID 16461343]
ZAP70: Tyr493 [DEPOD, SIGNOR; PMID 16461343]